Traf6: innate immunity interactions
Curated in InnateDB. Organism: Mus musculus.

Arrb2 physically interacts with Traf6 (physical interaction). coimmunoprecipitation, macrophage, ascites, PMID 16378096; fluorescent resonance energy transfer, PMID 16378096
CASP8 physically interacts with Traf6 (physical interaction). fluorescent resonance energy transfer, epithelial cell, cervical cancer cell line, PMID 16436380
Casp8 physically interacts with Traf6 (physical interaction). coimmunoprecipitation, B cell, B-cell lymphoma cell, PMID 16436380
Complex of 10 interactors (physical association). anti bait coimmunoprecipitation, macrophage, bone marrow, PMID 19898473
Complex of 10 interactors (physical association; Tlr4 dna). anti bait coimmunoprecipitation, macrophage, ascites, PMID 21911421
Complex of 3 interactors (deubiquitination reaction; UBE2N as enzyme, UBE2V1 as enzyme, Traf6 as enzyme target). enzymatic study, PMID 21460221
Complex of 3 interactors (physical association). anti bait coimmunoprecipitation, macrophage, ascites, PMID 19898473
Complex of 3 interactors (physical association). anti bait coimmunoprecipitation, macrophage, ascites, PMID 21703539
Complex of 3 interactors (physical association). anti bait coimmunoprecipitation, macrophage, bone marrow, PMID 26474655
Complex of 3 interactors (physical association). coimmunoprecipitation, brain, PMID 16252010
Complex of 3 interactors (physical association). coimmunoprecipitation, kidney cell line, PMID 16252010
Complex of 3 interactors (physical association). coimmunoprecipitation, kidney tumor cell, PMID 15492225
Complex of 3 interactors (physical association). coimmunoprecipitation, macrophage, ascites, PMID 14960283
Complex of 3 interactors (physical association). coimmunoprecipitation, pre-B lymphocyte, PMID 12566447
Complex of 4 interactors (ubiquitination reaction; Traf6 as enzyme, Traf6 as enzyme target, UBE2N as enzyme, TMEM189-UBE2V1 as enzyme). enzymatic study, PMID 18617513
Complex of 5 interactors (physical association). anti bait coimmunoprecipitation, B cell, B-lymphoma cell line, PMID 20614026
Complex of 5 interactors (physical association). anti bait coimmunoprecipitation, macrophage, ascites, PMID 21911421
Complex of 5 interactors (physical association). coimmunoprecipitation, peritoneal macrophage, peritoneum, PMID 16951688
Complex of 5 interactors (physical association). pull down, macrophage, ascites, PMID 21911421
Complex of 7 interactors (physical association). anti bait coimmunoprecipitation, macrophage, ascites, PMID 19898473
Complex of 8 interactors (physical association). anti bait coimmunoprecipitation, macrophage, bone marrow, PMID 19898473
Complex of 8 interactors (physical association; Tlr9 dna). anti bait coimmunoprecipitation, macrophage, ascites, PMID 21911421
Cyld physically interacts with Traf6 (physical interaction). coimmunoprecipitation, brain, PMID 18174161; coimmunoprecipitation, macrophage, bone marrow, PMID 18382763
Deubiquitination reaction involving Tnfaip3 and Traf6 (deubiquitination; Tnfaip3 as enzyme, Traf6 as enzyme target). deubiquitination reaction, kidney cell line, PMID 15334086
Fhl2 physically interacts with Traf6 (physical interaction). anti tag coimmunoprecipitation, kidney cell line, PMID 16184196; coimmunoprecipitation, osteoclast, bone marrow, PMID 16184196
IKBKG interacts with Traf6 (physical association). pull down, embryonic fibroblast cell line, PMID 18617513
IKBKG physically interacts with Traf6 (physical interaction). pull down, embryonic fibroblast cell line, PMID 18617513
IL17RA interacts with Traf6 (physical association). anti tag coimmunoprecipitation, epithelial cell, embryonic kidney cell line, PMID 19079364
IL17RD interacts with Traf6 (physical association). anti tag coimmunoprecipitation, epithelial cell, embryonic kidney cell line, PMID 19079364
Il17re interacts with Traf6 (physical association). anti tag coimmunoprecipitation, fibroblast, kidney, PMID 16393988
Irak1 interacts with Traf6 (physical association; Irak1 as enzyme, Traf6 as enzyme target). coimmunoprecipitation, PMID 12566447; anti bait coimmunoprecipitation, dendritic cell, bone marrow, PMID 21460221; affinity chromatography technology, PMID 16831874; affinity chromatography technology, PMID 21460221
Irak1 physically interacts with Traf6 (physical interaction). coimmunoprecipitation, T cell, T-cell lymphoma cell, PMID 9514903; coimmunoprecipitation, macrophage, ascites, PMID 12867418; coimmunoprecipitation, macrophage, ascites, PMID 16831874; coimmunoprecipitation, embryonic fibroblast cell line, PMID 17785432
Irak2 interacts with Traf6 (physical association). coimmunoprecipitation, macrophage, bone marrow, PMID 19224918
Irf5 interacts with Traf6 (physical association). anti tag coimmunoprecipitation, kidney cell line, PMID 15665823; coimmunoprecipitation, PMID 15665823
Irf7 interacts with Traf6 (physical association). anti tag coimmunoprecipitation, kidney cell line, PMID 15492225; far western blotting, PMID 21743479; coimmunoprecipitation, PMID 15492225
Itch interacts with Traf6 (physical association). coimmunoprecipitation, embryonic fibroblast cell line, PMID 18246070; coimmunoprecipitation, fibroblast, embryonic fibroblast cell line, PMID 20185725; affinity chromatography technology, PMID 20185725; affinity chromatography technology, PMID 21765415; affinity chromatography technology, PMID 18246070; affinity chromatography technology, PMID 23782702
MAVS interacts with Traf6 (physical association). anti tag coimmunoprecipitation, embryonic fibroblast, PMID 23951545
Malt1 physically interacts with Traf6 (physical interaction). coimmunoprecipitation, macrophage, ascites, PMID 16831874
NR0B2 interacts with Traf6 (physical association). anti tag coimmunoprecipitation, epithelial cell, embryonic kidney cell line, PMID 21725320
Nlrc5 interacts with Traf6 (physical association). anti bait coimmunoprecipitation, macrophage, peritoneal macrophage, PMID 26620909
Nlrx1 interacts with Traf6 (physical association). anti bait coimmunoprecipitation, macrophage, bone marrow, PMID 21703540; anti tag coimmunoprecipitation, macrophage, ascites, PMID 21703539; affinity chromatography technology, PMID 21703539
Ntrk1 interacts with Traf6 (physical association). coimmunoprecipitation, neuron, PMID 17389358; affinity chromatography technology, PMID 17389358; anti bait coimmunoprecipitation, PMID 17389358
PPP4C physically interacts with Traf6 (physical interaction). two hybrid, PMID 18634786
Ripk2 physically interacts with Traf6 (physical interaction). coimmunoprecipitation, macrophage, ascites, PMID 17947236
Rsad2 interacts with Traf6 (physical association). anti bait coimmunoprecipitation, dendritic cell, bone marrow, PMID 21435586; affinity chromatography technology, PMID 21435586
Sqstm1 interacts with Traf6 (physical association). coimmunoprecipitation, macrophage, ascites, PMID 19201866; anti tag coimmunoprecipitation, epithelial cell, embryonic kidney cell line, PMID 17389358; affinity chromatography technology, PMID 17389358
TNFRSF11A physically interacts with Traf6 (physical interaction). gst pull down, PMID 10075662; anti tag coimmunoprecipitation, kidney cell line, PMID 11809792
Tax1bp1 interacts with Traf6 (physical association). coimmunoprecipitation, fibroblast, embryonic fibroblast cell line, PMID 20185725; affinity chromatography technology, PMID 20185725; affinity chromatography technology, PMID 18239685; affinity chromatography technology, PMID 21765415
Tifa physically interacts with Traf6 (physical interaction). gst pull down, kidney cell line, PMID 12566447; anti tag coimmunoprecipitation, fibroblast, PMID 12566447; two hybrid, PMID 12566447
Tnfrsf11a interacts with Traf6 (physical association). anti tag coimmunoprecipitation, osteoclast, bone marrow, PMID 16184196; affinity chromatography technology, PMID 15678102
Tnfrsf13b interacts with Traf6 (physical association). anti bait coimmunoprecipitation, B cell, spleen, PMID 20676093
Tnfrsf19 physically interacts with Traf6 (physical interaction). gst pull down, kidney cell line, PMID 12060722
Traf6 interacts with Becn1 (physical association). coimmunoprecipitation, macrophage, ascites, PMID 20501938
Traf6 interacts with Card11 (physical association). anti tag coimmunoprecipitation, kidney cell line, PMID 18625728
Traf6 interacts with Map3k3 (physical association). anti bait coimmunoprecipitation, PMID 16362041; pull down, epithelial cell, embryonic kidney cell line, PMID 19903815; anti tag coimmunoprecipitation, epithelial cell, embryonic kidney cell line, PMID 19903815; coimmunoprecipitation, Fibroblasts from foetal tissue, PMID 14661019
Traf6 interacts with Map3k7 (physical association). coimmunoprecipitation, epithelial cell, hepatocyte, PMID 18922473; affinity chromatography technology, PMID 19898473; affinity chromatography technology, PMID 22649194; affinity chromatography technology, PMID 18635759; affinity chromatography technology, PMID 22637723; anti bait coimmunoprecipitation, Macrophage, PMID 22057290; affinity chromatography technology, PMID 23960234; affinity chromatography technology, PMID 24558484
Traf6 interacts with Mapkbp1 (physical association). anti tag coimmunoprecipitation, fibroblast, kidney cell line, PMID 19385034
Traf6 interacts with Msr1 (physical association). anti bait coimmunoprecipitation, dendritic cell, bone marrow, PMID 21460221
Traf6 interacts with Myd88 (physical association). coimmunoprecipitation, macrophage, ascites, PMID 19027002; anti tag coimmunoprecipitation, PMID 16306937; anti tag coimmunoprecipitation, PMID 22011580; anti bait coimmunoprecipitation, macrophage, bone marrow, PMID 25808990
Traf6 interacts with Nr0b2 (physical association). anti bait coimmunoprecipitation, macrophage, ascites, PMID 21725320; affinity chromatography technology, PMID 21725320; affinity chromatography technology, PMID 14500659
Traf6 interacts with Rnf11 (physical association). coimmunoprecipitation, fibroblast, embryonic fibroblast cell line, PMID 20185725; affinity chromatography technology, PMID 20185725; affinity chromatography technology, PMID 21765415
Traf6 interacts with Rnf41 (physical association). coimmunoprecipitation, peritoneal macrophage, peritoneum, PMID 19483718; affinity chromatography technology, PMID 19483718
Traf6 interacts with Stub1 (physical association). anti tag coimmunoprecipitation, PMID 21911421; affinity chromatography technology, PMID 24578159
Traf6 interacts with Tnfaip3 (physical association). coimmunoprecipitation, fibroblast, embryonic fibroblast cell line, PMID 20185725; affinity chromatography technology, PMID 17703191; affinity chromatography technology, PMID 20185725; affinity chromatography technology, PMID 21765415
Traf6 interacts with Trafd1 (physical association). pull down, PMID 16221674; anti tag coimmunoprecipitation, epithelial cell, kidney cell line, PMID 18849341
Traf6 interacts with Trim12c (physical association). anti tag coimmunoprecipitation, epithelial cell, embryonic kidney cell line, PMID 26503954
Traf6 interacts with Usp25 (physical association). anti bait coimmunoprecipitation, PMID 23042150; anti bait coimmunoprecipitation, fibroblast, embryonic fibroblast cell line, PMID 26305951
Traf6 interacts with Usp4 (physical association). anti bait coimmunoprecipitation, macrophage, PMID 22262844
Traf6 physically associates with Traf6 (physical association). comigration in non denaturing gel electrophoresis, dendritic cell, bone marrow, PMID 21460221
Traf6 physically interacts with Arrb1 (physical interaction). coimmunoprecipitation, macrophage, ascites, PMID 16378096; fluorescent resonance energy transfer, PMID 16378096
Traf6 physically interacts with Cd40 (physical interaction). coimmunoprecipitation, B cell, B-cell lymphoma cell, PMID 17878362; two hybrid, PMID 8910514
Traf6 physically interacts with Irf8 (physical interaction). coimmunoprecipitation, peritoneal macrophage, peritoneum, PMID 16484229
Traf6 physically interacts with Limd1 (physical interaction). coimmunoprecipitation, osteoclast, bone marrow, PMID 17092936
Traf6 physically interacts with MAP3K14 (physical interaction). gst pull down, PMID 11278268; pull down, PMID 11278268
Traf6 physically interacts with Myd88 (physical interaction). coimmunoprecipitation, macrophage, ascites, PMID 16306937; pull down, PMID 19898473
Traf6 physically interacts with Src (physical interaction). anti tag coimmunoprecipitation, glioblast, glioblastoma cell line, PMID 12631284
Traf6 physically interacts with Ticam1 (physical interaction). coimmunoprecipitation, peritoneal macrophage, peritoneal cavity, PMID 14530355; pull down, PMID 19898473
Traf6 physically interacts with Traip (physical interaction). pull down, kidney cell line, PMID 17544371
UBE2N physically interacts with Traf6 (physical interaction). two hybrid, PMID 18617513; two hybrid, PMID 15147900
Ube2d3 interacts with Traf6 (physical association). coimmunoprecipitation, fibroblast, embryonic fibroblast cell line, PMID 20185725; affinity chromatography technology, PMID 20185725; affinity chromatography technology, PMID 21765415
Ube2n interacts with Traf6 (physical association). coimmunoprecipitation, fibroblast, embryonic fibroblast cell line, PMID 20185725; affinity chromatography technology, PMID 20185725; affinity chromatography technology, PMID 21765415